RPE (Homo sapiens): relations recorded in HumanCyc
Pathway Commons derived these pairs by rule from the database's reactions. Any PMIDs belong to those reactions, and may not test the pair.

RPE catalyses a step that follows the step catalysed by FGGY [PMID 20923965, 27909055]; PGD [PMID 2581946, 3858849, 3932573, 3994686, 4382012, 7396409 and 4 more].